mel-7 (WB:WBGene00003192)
GO-CAM causal activity model. Organism: Caenorhabditis elegans.

Annotated activities:
- WBGene00003192 acts causally upstream of or within embryo development ending in birth or egg hatching [PMID 3224814]